LRP8: pathway-derived functional interactions
Reactome functional interaction network. Organism: Homo sapiens.

LRP8 acts on [activation, same complex, same reaction, shared input] DAB1.
LRP8 acts on [activation] ABL1, CRKL, ITGA3, ITGB1, JAK2, MAP1B, NCK2, RAPGEF1.
LRP8 acts on [catalysis, same complex, shared input] APOB.
LRP8 acts on [catalysis] AGRN, APOA1, APOA2, APOA4, APOC2, APOC3, APOE, GPC1, GPC2, GPC3, GPC4, GPC5, GPC6, HSPG2, SDC1, SDC2, SDC3, SDC4.
LRP8 inhibits (-) [inhibition, same complex, same reaction, shared input] RELN.
LRP8 inhibits (-) [inhibition, same reaction, shared input] VLDLR.
LRP8 is functionally linked, without direction, to [predicted, same complex, shared input] MAPK8IP1.
LRP8 is functionally linked, without direction, to [same complex, same reaction, shared input] LRPAP1.
LRP8 is functionally linked, without direction, to [same complex, shared input] ARHGEF2, FGR, FYN, GRIN2A, GRIN2B, MAP2K7, MAP3K11, MAPK8.